Lysophospholipid acyltransferase 5 (gene LPCAT3, UniProt Q91V01, HMDBP13917); also called LPLAT 5, 1-acylglycerophosphocholine O-acyltransferase, 1-acylglycerophosphoethanolamine O-acyltransferase, 1-acylglycerophosphoserine O-acyltransferase, Lysophosphatidylcholine acyltransferase, Lysophosphatidylcholine acyltransferase 3, Lysophosphatidylethanolamine acyltransferase, Lysophosphatidylserine acyltransferase, Membrane-bound O-acyltransferase domain-containing protein 5, LPCAT, Lyso-PC acyltransferase, Lyso-PC acyltransferase 3, mLPCAT3, LPEAT, Lyso-PE acyltransferase, LPSAT, Lyso-PS acyltransferase, O-acyltransferase domain-containing protein 5

Organism: Mus musculus
EC: 2.3.1.-, 2.3.1.23, 2.3.1.n7, 2.3.1.n6
Specific function: Lysophospholipid O-acyltransferase (LPLAT) that catalyzes the reacylation step of the phospholipid remodeling process also known as the Lands cycle (PubMed:18287005, PubMed:25898003). Catalyzes transfer of the fatty acyl chain from fatty acyl-CoA to 1-acyl lysophospholipid to form various classes of phospholipids. Converts 1-acyl lysophosphatidylcholine (LPC) into phosphatidylcholine (PC) (LPCAT activity), 1-acyl lysophosphatidylserine (LPS) into phosphatidylserine (PS) (LPSAT activity) and 1-acyl lysophosphatidylethanolamine (LPE) into phosphatidylethanolamine (PE) (LPEAT activity). Favors polyunsaturated fatty acyl-CoAs as acyl donors compared to saturated fatty acyl-CoAs (PubMed:18287005, PubMed:25898003). Has higher activity for LPC acyl acceptors compared to LPEs and LPSs (PubMed:18287005). Can also transfer the fatty acyl chain from fatty acyl-CoA to 1-O-alkyl lysophospholipid or 1-O-alkenyl lysophospholipid with lower efficiency (PubMed:18287005). Acts as a major LPC O-acyltransferase in liver and intestine (PubMed:25898003, PubMed:26833026). As a component of the liver X receptor/NR1H3 or NR1H2 signaling pathway, mainly catalyzes the incorporation of arachidonate into PCs of endoplasmic reticulum (ER) membranes, increasing membrane dynamics and enabling triacylglycerols transfer to nascent very low-density lipoprotein (VLDL) particles (PubMed:25806685). Promotes processing of sterol regulatory protein SREBF1 in hepatocytes, likely by facilitating the translocation of SREBF1-SCAP complex from ER to the Golgi apparatus (PubMed:28846071). Participates in mechanisms by which the liver X receptor/NR1H3 or NR1H2 signaling pathway counteracts lipid-induced ER stress response and inflammation (PubMed:24206663). Downregulates hepatic inflammation by limiting arachidonic acid availability for synthesis of inflammatory eicosanoids, such as prostaglandins (PubMed:24206663). In enterocytes, acts as a component of a gut-brain feedback loop that coordinates dietary lipid absorption and food intake. Regulates the abundance of PCs containing linoleate and arachidonate in enterocyte membranes, enabling passive diffusion of fatty acids and cholesterol across the membrane for efficient chylomicron assembly (PubMed:26833026). In the intestinal crypt, acts as a component of dietary-responsive phospholipid-cholesterol axis, regulating the biosynthesis of cholesterol and its mitogenic effects on intestinal stem cells (PubMed:29395055).
Domains: MBOAT (PF03062)

Reactions:
Acyl-CoA+1-acyl-sn-glycero-3-phosphocholine = Coenzyme A+1,2-diacyl-sn-glycero-3-phosphocholine (experimental data)
Acyl-CoA+1-acyl-sn-glycero-3-phosphatidylserine = Coenzyme A+1,2-diacyl-sn-glycero-3-phosphatidylserine (experimental data)
Acyl-CoA+1-Acyl-sn-glycero-3-phosphocholine = Coenzyme A+Phosphatidylcholine (experimental data; R01318)
Phosphatidylethanolamine + Coenzyme A = 1-Acyl-sn-glycero-3-phosphoethanolamine + Acyl-CoA (experimental data; R04480)
Acyl-CoA+1-Acyl-sn-glycero-3-phosphoserine = Coenzyme A+Phosphatidylserine (experimental data; R09035)

Pathways:
Ferroptosis (map04216); Glycerophospholipid metabolism (map00564); phospholipid metabolism

Associated metabolites:
Lysophosphatidylcholine

Gene Ontology:
Biological process: positive regulation of intestinal cholesterol absorption; phosphatidylcholine acyl-chain remodeling; phosphatidylethanolamine acyl-chain remodeling; phosphatidylserine acyl-chain remodeling; intestinal stem cell homeostasis; regulation of plasma lipoprotein particle levels; endoplasmic reticulum membrane organization; positive regulation of triglyceride transport; negative regulation of inflammatory response; positive regulation of sterol regulatory element binding protein cleavage; negative regulation of response to endoplasmic reticulum stress; phosphatidylcholine biosynthetic process; lipid modification; very-low-density lipoprotein particle assembly; chylomicron assembly; regulation of cholesterol biosynthetic process
Cellular component: endoplasmic reticulum membrane; integral to membrane; membrane
Molecular function: lysophospholipid acyltransferase activity; 1-acylglycerophosphoserine O-acyltransferase activity; 1-acylglycerophosphoethanolamine O-acyltransferase activity; transferase activity, transferring acyl groups; 1-acylglycerophosphocholine O-acyltransferase activity

References:
PMID 15489334, PMID 16141072, PMID 21183079, PMID 9445485, PMID 18287005, PMID 24206663, PMID 25898003, PMID 25806685, PMID 26833026, PMID 28846071, PMID 29395055